Selenocysteinyl-tRNA(Sec) biosynthesis in Synechococcus sp. (strain RCC307)

Class: Aminoacyl-tRNA biosynthesis

Sub-pathway: L-seryl-tRNA(Sec) from L-serine and tRNA(Sec)
Step 1 of 1: Serine--tRNA ligase, gene serS (SynRCC307_0547), UniProt A5GRE1, EC 6.1.1.11
  tRNA(Ser) + L-serine + ATP = L-seryl-tRNA(Ser) + AMP + diphosphate + H(+) [RHEA:12292]
  tRNA(Sec) + L-serine + ATP = L-seryl-tRNA(Sec) + AMP + diphosphate + H(+) [RHEA:42580]
  Location: Cytoplasm
  Evidence for the pathway: by sequence model
